# NDP-hexose 5-epimerase
KEGG ortholog K13316
Symbol: tylCVII, tylK
EC: 5.1.3.-

Reactions catalysed
- dTDP-3-methyl-4-oxo-2,6-dideoxy-D-glucose <=> dTDP-3-methyl-4-oxo-2,6-dideoxy-L-allose (R08934)

Pathways
- Polyketide sugar unit biosynthesis (map00523)
- Metabolic pathways (map01100)
- Biosynthesis of secondary metabolites (map01110)
- Biosynthesis of nucleotide sugars (map01250)

Modules
- dTDP-L-mycarose biosynthesis (M00798)

References
- Bate N et al. The mycarose-biosynthetic genes of Streptomyces fradiae, producer of tylosin. Microbiology 146 ( Pt 1):139-46 (2000) doi:10.1099/00221287-146-1-139
- Takahashi H et al. Biosynthesis of TDP-l-mycarose: the specificity of a single enzyme governs the outcome of the pathway. J Am Chem Soc 127:9340-1 (2005) doi:10.1021/ja051409x
